Type: small molecule
Organism: Homo sapiens

Curated causal relations that act on it:
CYP17A1 (Steroid 17-alpha-hydroxylase/17,20 lyase) up-regulates the quantity of [this small molecule] by chemical modification.
  Evidence (PMID 17192295; Homo sapiens, testis, zona glomerulosa, zona fasciculata): THE MICROSOMAL ENZYME P450c17 catalyzes two reactions: the 17α-hydroxylation of progesterone and pregnenolone and the subsequent cleavage of the C17–20 carbon bond to produce dehydroepiandrosterone (DHEA) and androstenedione. Whereas only 17α-hydroxylase activity is necessary for the production of corticosteroids, both activities of P450c17 are required to synthesize sex hormones.

pregnenolone (small molecule) up-regulates the quantity of [this small molecule] as its precursor.
  Evidence (PMID 17192295; Homo sapiens, testis, zona glomerulosa, zona fasciculata): THE MICROSOMAL ENZYME P450c17 catalyzes two reactions: the 17α-hydroxylation of progesterone and pregnenolone and the subsequent cleavage of the C17–20 carbon bond to produce dehydroepiandrosterone (DHEA) and androstenedione. Whereas only 17α-hydroxylase activity is necessary for the production of corticosteroids, both activities of P450c17 are required to synthesize sex hormones.

CYP17A1 (Steroid 17-alpha-hydroxylase/17,20 lyase) down-regulates the quantity of [this small molecule] by chemical modification.
  Evidence (PMID 17192295; Homo sapiens, testis, zona fasciculata, zona reticulata): THE MICROSOMAL ENZYME P450c17 catalyzes two reactions: the 17α-hydroxylation of progesterone and pregnenolone and the subsequent cleavage of the C17–20 carbon bond to produce dehydroepiandrosterone (DHEA) and androstenedione. Whereas only 17α-hydroxylase activity is necessary for the production of corticosteroids, both activities of P450c17 are required to synthesize sex hormones.

Regulated entity: 17alpha-hydroxypregnenolone
Identifier: CHEBI:28750